Protoporphyrin-IX biosynthesis in Frankia alni (strain DSM 45986 / CECT 9034 / ACN14a)

Class: Porphyrin-containing compound metabolism

Sub-pathway: 5-aminolevulinate from L-glutamyl-tRNA(Glu)
Step 1 of 2: Glutamyl-tRNA reductase, gene hemA (FRAAL0983), UniProt Q0RS17, EC 1.2.1.70
  (S)-4-amino-5-oxopentanoate + tRNA(Glu) + NADP(+) = L-glutamyl-tRNA(Glu) + NADPH + H(+) [RHEA:12344]
  Evidence for the pathway: by sequence model
Step 2 of 2: Glutamate-1-semialdehyde 2,1-aminomutase, gene hemL (FRAAL0997), UniProt Q0RS03, EC 5.4.3.8
  (S)-4-amino-5-oxopentanoate = 5-aminolevulinate [RHEA:14265]
  Cofactors: pyridoxal 5'-phosphate
  Location: Cytoplasm
  Evidence for the pathway: by sequence model
